MNXR110055: glycoprotein-fucosylgalactoside alpha-N-acetylgalactosaminyltransferase

Reaction: UDP (MNXM1102130) + Type II A antigen (MNXM729470) = UDP-N-acetyl-D-galactosamine (MNXM730213) + IV2Fuc-nLc4Cer (MNXM735736)
Not balanced or not checked.
Compounds:
- UDP (MNXM1102130; keggG:G10619)
- Type II A antigen (MNXM729470; keggG:G00054)
- UDP-N-acetyl-D-galactosamine (MNXM730213; keggG:G10611)
- IV2Fuc-nLc4Cer (MNXM735736; keggG:G00055)
EC numbers: 2.4.1.40 (glycoprotein-fucosylgalactoside alpha-N-acetylgalactosaminyltransferase)

The same reaction in each source database:
- KEGG R06187: UDP-N-acetyl-D-galactosamine + IV2Fuc-nLc4Cer <=> UDP + Type II A antigen
